Pathway figure: Cellular mechanisms and signals that coordinate plasma membrane repair
Paper: Cellular mechanisms and signals that coordinate plasma membrane repair. Adam Horn, et al. Cell Mol Life Sci. 2018 Oct;75(20):3751-3770. PMC6541445, F3
Text mining of the figure suggests these Homo sapiens genes: ABR, RHO, CDC42

Caption: (a) GTPase signaling: Rho-family GTPases regulate the assembly of F-actin cytoskeleton that facilitates the closure of plasma membrane wounds. GTPase activity is controlled by regulatory guanine nucleotide exchange factors (GEF) and GTPase activating proteins (GAP), which allow GTPases to function in distinct spatial regions relative to the wound site. (b) Lipid patterning: The site of injury undergoes local modification of lipids after injury, due to local influx and efflux of specific lipids, delivery of new lipids by vesicle fusion, and de novo generation of lipids caused by the activation of calcium-dependent phospholipases or localized secretion of enzymes such as acid sphingomyelinase (ASM). This local change in lipid species provides a platform for downstream signaling events carried out by GTPases and protein kinases. (c) Potentiation of repair: Localized activation and recruitment of protein kinase C to DAG-rich membrane regions near the site of injury triggers a CREB-mediated gene transcription pathway that potentiates the repair response for repeat injuries.
